alpha-hydroxyisocaproic acid
Mus musculus, Comparative Toxicogenomics Database, MeSH C019419

Interactions in context:
- LEPR affects the abundance of alpha-hydroxyisocaproic acid (PMID 20567778)
